# TCA cycle (ubiquinol-8)

Organism: Pseudomonas aeruginosa PAO1
Source: PAMDB

## Reactions of these enzymes among the pathway's metabolites
1. Succinyl-CoA + Adenosine diphosphate + Phosphate + ADP => Adenosine triphosphate + Coenzyme A + Succinic acid; enzyme: Succinyl-CoA ligase [ADP-forming] subunit beta (sucC)

## Proteins
3-isopropylmalate dehydratase large subunit (leuC, PA3121); Isocitrate dehydrogenase [NADP] (icd, PA2623); Succinyl-CoA ligase [ADP-forming] subunit beta (sucC, PA1588)

## Metabolites
L-Malic acid; Adenosine diphosphate; Coenzyme A; Phosphate; NADH; D-threo-Isocitric acid; Carbon dioxide; Oxoglutaric acid; Water; NADP; NADPH; Oxalacetic acid; Hydroquinone; Succinic acid; Quinone; Hydrogen Ion; Adenosine triphosphate; cis-Aconitic acid; Citric acid; NAD; Succinyl-CoA; Ubiquinol 8; Fumaric acid; Acetyl-CoA